Organism: Microcystis aeruginosa NIES-843
Source: RegPrecise 3
Regulator type: RNA regulatory element
Size: 5 genes in 1 operons
Method: comparative genomics reconstruction; positions are relative to the first gene's start codon

Regulated operons:
- speB-MAE_18850-hypA-hypB-uctB. Element: GAAATTGCTTCTAGG... at -202 (score 83.6). Genes: speB (MAE_18840): Agmatine ureohydrolase (EC 3.5.3.11); MAE_18850: Hypothetical protein; hypA (MAE_18860): [NiFe] hydrogenase nickel incorporation protein HypA; hypB (MAE_18870): [NiFe] hydrogenase nickel incorporation-associated protein HypB; uctB (MAE_18880): Urea carboxylase-related ABC transporter, periplasmic substrate-binding protein.

Regulon: ykkC-yxkD regulon
Biological process: Multidrug resistance
Regulator family: RF00442
Regulog: ykkC-yxkD - Cyanobacteria
